Enzyme: F7
Organism: Homo sapiens
Modification: cleavage
Protein name: Coagulation factor VII

Substrates and sites (the sources may list a subunit or partner of the modifying enzyme):
F5: Arg707 [SIGNOR; PMID 10026263]; Arg737 [SIGNOR; PMID 10026263]; Arg1046 [SIGNOR; PMID 10026263]; Arg1220 [SIGNOR; PMID 10026263]
F7: Arg212 [SIGNOR; PMID 12524220]
F8: Arg355 [SIGNOR; PMID 10350471]; Arg391 [SIGNOR; PMID 10350471]; Arg759 [SIGNOR; PMID 10350471]